MNXR171883: reaction in the MetaNetX namespace

Reaction: 2 Fe(II)-[cytochrome b5] + 1alpha,25-dihydroxy-2beta-(3-hydroxypropoxy)-cholecalciferol + O2 = 2 Fe(III)-[cytochrome b5] + 1alpha,25-dihydroxy-2beta-(1,3-dihydroxypropoxy)-cholecalciferol + H2O
Not balanced or not checked.

The same reaction in each source database:
- Rhea 62820: 1alpha,25-dihydroxy-2beta-(3-hydroxypropoxy)-cholecalciferol + 2 Fe(II)-[cytochrome b5] + O2 + 2 H(+) = 1alpha,25-dihydroxy-2beta-(1,3-dihydroxypropoxy)-cholecalciferol + 2 Fe(III)-[cytochrome b5] + H2O
